Glycerophospholipid metabolism in Variovorax paradoxus (strain S110)

Class: Membrane lipid metabolism

Member: Glycerol-3-phosphate dehydrogenase [NAD(P)+], gene gpsA (Vapar_4099), UniProt C5CWV5, EC 1.1.1.94
  dihydroxyacetone phosphate + NADH + H(+) => sn-glycerol 3-phosphate + NAD(+) [RHEA:11092]
  dihydroxyacetone phosphate + NADPH + H(+) => sn-glycerol 3-phosphate + NADP(+) [RHEA:11096]
  Location: Cytoplasm
  Function: Catalyzes the reduction of the glycolytic intermediate dihydroxyacetone phosphate (DHAP) to sn-glycerol 3-phosphate (G3P), the key precursor for phospholipid synthesis.
  Evidence for the pathway: by sequence model
